Butyric Acid
Gallus gallus, Comparative Toxicogenomics Database, MeSH D020148

Interactions in context:
- Butyric Acid inhibits the reaction [Thiram results in increased expression of CTNNB1 mRNA] (PMID 36183428)
- Butyric Acid inhibits the reaction [Thiram results in decreased expression of GSK3B mRNA] (PMID 36183428)
- Butyric Acid affects the reaction [Thiram results in decreased expression of RUNX2 mRNA] (PMID 36183428)
- Butyric Acid inhibits the reaction [Thiram results in decreased expression of SPP1 mRNA] (PMID 36183428)

Effects on cell and tissue processes:
- Butyric Acid inhibits the reaction [Thiram results in increased negative regulation of angiogenesis], in Tibia (PMID 36183428)
